Ligand: GAD2+SLC6A8
Organism: Homo sapiens

Receptors in cell-cell communication lists:
- GABBR1 (Gamma-aminobutyric acid type B receptor subunit 1): listed by OmniPath ligrecextra; PMID 32871173, 30541966
- GABBR2 (Gamma-aminobutyric acid type B receptor subunit 2): listed by OmniPath ligrecextra; PMID 32871173, 30541966
- GABRA1+GABRB2: listed by OmniPath ligrecextra; PMID 23038269, 34417930
- GABRA1+GABRB2+GABRD: listed by OmniPath ligrecextra; PMID 23038269, 34417930
- GABRA1+GABRB2+GABRG2: listed by OmniPath ligrecextra; PMID 23038269, 34417930
- GABRA1+GABRB3: listed by OmniPath ligrecextra; PMID 23038269, 34417930
- GABRA1+GABRB3+GABRG2: listed by OmniPath ligrecextra; PMID 23038269, 34417930
- GABRA2+GABRB3+GABRG2: listed by OmniPath ligrecextra; PMID 23038269, 34417930
- GABRA3+GABRB3+GABRE: listed by OmniPath ligrecextra; PMID 23038269, 34417930
- GABRA3+GABRB3+GABRG2: listed by OmniPath ligrecextra; PMID 23038269, 34417930
- GABRA3+GABRB3+GABRQ: listed by OmniPath ligrecextra; PMID 23038269, 34417930
- GABRA4+GABRB2+GABRD: listed by OmniPath ligrecextra; PMID 23038269, 34417930
- GABRA4+GABRB3+GABRD: listed by OmniPath ligrecextra; PMID 23038269, 34417930
- GABRA4+GABRB3+GABRG2: listed by OmniPath ligrecextra; PMID 23038269, 34417930
- GABRA5+GABRB3+GABRG2: listed by OmniPath ligrecextra; PMID 23038269, 34417930
- GABRA6+GABRB3+GABRD: listed by OmniPath ligrecextra; PMID 23038269, 34417930
- GABRA6+GABRB3+GABRG2: listed by OmniPath ligrecextra; PMID 23038269, 34417930